ubiquinone biosynthesis (BRENDA pathway; reactions matched in BKMS-react)

- chorismate lyase (EC 4.1.3.40) [Escherichia coli K-12 ubiC]: chorismate = 4-hydroxybenzoate + pyruvate
   note: UbiC; natural substrates
   ids: KEGG R01302; MetaCyc CHORPYRLY-RXN; SABIO-RK 1517; BRENDA BR48792
- all-trans-octaprenyl-diphosphate synthase (EC 2.5.1.90) [Escherichia coli K-12 ispB]: (2E,6E)-farnesyl diphosphate + 5 isopentenyl diphosphate = 5 diphosphate + all-trans-octaprenyl diphosphate
   note: 5-step reaction   see R02061+R07475+R05613+R05612+R05611; natural substrates
   ids: KEGG R09248; MetaCyc RXN-8992; SABIO-RK 15823; BRENDA BR49324
- 2-polyprenyl-6-hydroxyphenol methylase (EC 2.1.1.222) [Escherichia coli K-12 ubiG]: S-adenosyl-L-methionine + 3-(all-trans-octaprenyl)benzene-1,2-diol = S-adenosyl-L-homocysteine + 2-methoxy-6-(all-trans-octaprenyl)phenol
   note: ubiG; The enzyme is involved in the pathway of ubiquinone-8 in Escherichia coli. COQ3 from human, yeast and rat also catalyse the reaction although this is not a step in biosynthesis of ubiquinone in these organisms |CITS: [10419476]|. The enzyme also catalyses the methylation of 3-demethylubiquinone-8 (this activity is classified as |FRAME: RXN-11758 "EC 2.1.1.64"|) |CITS: [8703953]|.; natural substrates
   ids: KEGG R04988; MetaCyc 2-OCTAPRENYL-6-OHPHENOL-METHY-RXN; BRENDA BS407324
- 3-demethylubiquinol 3-O-methyltransferase (EC 2.1.1.64) [Homo sapiens COQ3; Mus musculus Coq3; Saccharomyces cerevisiae S288C COQ3; Escherichia coli K-12 ubiG; Arabidopsis thaliana COQ3]: S-adenosyl-L-methionine + 3-demethylubiquinol-8 = S-adenosyl-L-homocysteine + ubiquinol-8
   note: natural substrates
   ids: MetaCyc DHHB-METHYLTRANSFER-RXN; BRENDA BS407327
- 4-hydroxybenzoate polyprenyltransferase (EC 2.5.1.39) [Homo sapiens COQ2, UBIAD1; Mus musculus Coq2, Ubiad1; Saccharomyces cerevisiae S288C COQ2; Escherichia coli K-12 ubiA; Arabidopsis thaliana PPT1]: octaprenyl diphosphate + 4-hydroxybenzoate = 4-hydroxy-3-octaprenylbenzoate + diphosphate
   note: UbiA; natural substrates
   ids: KEGG R05615; MetaCyc 4OHBENZOATE-OCTAPRENYLTRANSFER-RXN; BRENDA BS409991
- 4-hydroxy-3-polyprenylbenzoate decarboxylase (EC 4.1.1.98) [Escherichia coli K-12 ubiD]: 3-octaprenyl-4-hydroxybenzoate = 2-octaprenylphenol + CO2
   note: natural substrates
   ids: KEGG R04986; MetaCyc 3-OCTAPRENYL-4-OHBENZOATE-DECARBOX-RXN; BRENDA BS429727
- 2-octaprenyl-6-methoxyphenol hydroxylase (EC 1.14.99.B5): 2-methoxy-6-(all-trans-octaprenyl)phenol + a reduced electron acceptor + oxygen = 6-all-trans-octaprenyl-2-methoxy-1,4-benzoquinol + an oxidized electron acceptor + H2O
   note: natural substrates, generic
   ids: BRENDA BR51542
- 3-demethoxyubiquinol 3-hydroxylase (EC 1.14.99.60) [Saccharomyces cerevisiae S288C CAT5; Escherichia coli K-12 ubiF]: 6-methoxy-3-methyl-2-all-trans-octaprenyl-1,4-benzoquinol + a reduced electron acceptor + oxygen = an oxidized electron acceptor + 3-demethylubiquinol-8 + H2O
   note: natural substrates, generic
   ids: BRENDA BS427325
- spontaneous reaction (EC 0.0.0.0): ubiquinol-8 = H+ + ubiquinone
   note: natural substrates
   ids: BRENDA BR52881
Gene names in square brackets are Swiss-Prot proteins with that EC number.